EC 4.1.2.14: 2-dehydro-3-deoxy-phosphogluconate aldolase

Other names: 2-dehydro-3-deoxy-D-gluconate-6-phosphate D-glyceraldehyde-3-phosphate-lyase; 2-keto-3-deoxy-6-phosphogluconate aldolase; KDPG-aldolase; phospho-2-dehydro-3-deoxygluconate aldolase; phospho-2-keto-3-deoxygluconate aldolase
Class: Lyases (EC 4.-.-.-) > Carbon-carbon lyases (EC 4.1.-.-) > Aldehyde-lyases (EC 4.1.2.-)
Reaction catalysed:
- 2-dehydro-3-deoxy-6-phospho-D-gluconate = D-glyceraldehyde 3-phosphate + pyruvate
Rhea reactions: 2-dehydro-3-deoxy-6-phospho-D-gluconate = D-glyceraldehyde 3-phosphate + pyruvate (RHEA:17089)
Comments:
- The enzyme shows no activity with 2-dehydro-3-deoxy-6-phosphate-D-galactonate (cf. EC 4.1.2.55).
- Also acts on 2-oxobutanoate.
Pathways recorded on its proteins:
- Carbohydrate acid metabolism; 2-dehydro-3-deoxy-D-gluconate degradation; D-glyceraldehyde 3-phosphate and pyruvate from 2-dehydro-3-deoxy-D-gluconate (14)
- Carbohydrate metabolism; glyoxylate and dicarboxylate metabolism (4)

Swiss-Prot proteins (15 in 15 organisms):
- Bacillus subtilis (strain 168): kdgA (P50846)
- Dickeya dadantii (strain 3937) (Erwinia chrysanthemi (strain 3937)): eda (P38448)
- Escherichia coli (strain K12): eda (P0A955)
- Escherichia coli O157:H7: eda (P0A957)
- Escherichia coli O6:H1 (strain CFT073 / ATCC 700928 / UPEC): eda (P0A956)
- Haemophilus influenzae (strain ATCC 51907 / DSM 11121 / KW20 / Rd): eda (P44480)
- Picrophilus torridus (strain ATCC 700027 / DSM 9790 / JCM 10055 / NBRC 100828 / KAW 2/3): PTO1279 (Q6KZI8)
- Pseudoalteromonas atlantica (strain T6c / ATCC BAA-1087): Patl_0974 (Q15X88)
- Pseudomonas aeruginosa (strain ATCC 15692 / DSM 22644 / CIP 104116 / JCM 14847 / LMG 12228 / 1C / PRS 101 / PAO1): eda (O68283)
- Pseudomonas putida (Arthrobacter siderocapsulatus): eda (P00885)
- Salmonella typhimurium (strain 14028s / SGSC 2262): dgaF (D0ZLR2)
- Shigella flexneri: SF1860 (P0A958)
- Thermoproteus tenax: kdgA (Q704D1)
- Treponema pallidum (strain DSM 117211 / Nichols): eda (O83578)
- Zymomonas mobilis subsp. mobilis (strain ATCC 31821 / ZM4 / CP4): eda (Q00384)
